Relations of Homo sapiens PTHLH in Comparative Toxicogenomics Database, through Pathway Commons
This database curates links between chemicals and genes. Its gene-to-gene pairs are inferred by rule, often only because both genes are linked to the same chemical, so the cited papers may not show a direct effect.

PTHLH catalyses a step that precedes the step catalysed by CGA [PMID 10600786, 23071612]; CGB3 [PMID 10600786, 19541795]; CGB5 [PMID 10600786, 19541795]; CGB8 [PMID 10600786, 19541795]; LHB [PMID 10600786, 23071612].
PTHLH changes the state of ARRB2 [PMID 10600786, 25191754]; CARM1 [PMID 10600786, 20360387]; DISC1 [PMID 10600786, 16293762]; ESR1 [PMID 10600786, 20360387]; GLP1R [PMID 10600786, 25191754]; GRK2 [PMID 10600786, 25191754]; HRH2 [PMID 10600786]; INHBA [PMID 10600786, 20074812]; PDE4B [PMID 10600786, 16293762]; PRL [PMID 10600786, 20074812]; PTK2 [PMID 10600786, 12826277]; RAP1B [PMID 10600786, 21693435]; TFF1 [PMID 10600786, 20360387].
PTHLH controls expression of COL1A1 [PMID 25035110]; ICAM1 [PMID 25035110]; IL6 [PMID 25035110]; MMP1 [PMID 12724357]; PLAU [PMID 12724357]; TNFSF11.
PTHLH controls production of 3',5'-cyclic AMP [PMID 10600786].
PTHLH has its expression controlled by TGFB1 [PMID 30165855]; VDR [PMID 21664243].
PTHLH has its state changed by ADIPOQ [PMID 9790998, 19081562]; AKR1C3 [PMID 9790998, 19010312, 20036328]; BMP15 [PMID 9790998, 22366471]; BMP2 [PMID 9790998, 23313114]; CGA [PMID 9790998, 19501113, 20378682, 22451503]; CGB3 [PMID 8263139, 9790998, 18191855, 19368227, 20130263, 22429990 and 2 more]; CGB5 [PMID 8263139, 9790998, 18191855, 19368227, 20130263, 22429990 and 2 more]; CGB8 [PMID 8263139, 9790998, 18191855, 19368227, 20130263, 22429990 and 2 more]; COMT [PMID 9790998, 15288375]; CYP19A1 [PMID 9435150, 9790998, 16024248, 16030167, 16054388, 16569475 and 4 more]; CYP1A1 [PMID 9790998, 31374317]; CYP2C19 [PMID 9714305, 9790998]; EGF; ESR1 [PMID 9790998, 16061840]; ESRRA [PMID 9790998, 20351196]; FGF8 [PMID 9790998]; FGF9 [PMID 9790998, 22798350]; FSHB [PMID 8263139, 9790998, 17028438, 18535249, 19081562, 19501113 and 12 more]; GDF9 [PMID 9790998, 22366471]; HSD17B1 [PMID 9790998, 16054388, 18855374]; HSD17B12 [PMID 9790998, 16166196, 17280614, 17641292]; HSD17B2 [PMID 9790998, 16054388]; HSD17B4 [PMID 9790998, 16054388]; HSD17B7 [PMID 9790998, 16054388]; IGF1 [PMID 9790998, 17656051, 19081562, 21239528, 21315524, 22798350 and 2 more].
PTHLH has its state changed by IGF2 [PMID 9790998, 24055520]; LHB [PMID 8263139, 9790998, 19394185, 23433069]; NAMPT [PMID 9790998, 23315983]; PRL [PMID 2943108, 9790998, 12650681]; SULT1E1 [PMID 9790998]; TGFB1 [PMID 9790998, 18635743]; TNF [PMID 9790998, 16030167].
PTHLH is affected by 1-nitropyrene [PMID 19041380]; 17beta-estradiol [PMID 9790998, 17404688, 20876846, 30165855]; 17beta-hydroxy-17-methylestra-4,9,11-trien-3-one [PMID 17676588]; 17beta-hydroxy-5alpha-androstan-3-one [PMID 17676588]; 2-palmitoylglycerol [PMID 37199045]; 3,3',4,4',5-pentachlorobiphenyl [PMID 35618242]; 5-azacytidine [PMID 20823114]; 8-Br-cAMP [PMID 20147733]; 9-cis-retinoic acid [PMID 16243370]; Arsenic [PMID 31739468]; CGP 52608 [PMID 28238834]; Copper [PMID 20971185]; Delta(9)-tetrahydrocannabinol [PMID 29691375]; FREE Fe [PMID 31739468]; Iron [PMID 31739468]; Lactic Acid [PMID 30851411]; N(alpha)-methyl-L-tryptophan [PMID 31054353]; N-Nitrosopyrrolidine [PMID 32234424]; O-methyleugenol [PMID 32234424]; Resveratrol [PMID 23557933]; acrolein [PMID 32699268, 32845096]; afimoxifene [PMID 9790998]; aflatoxin B1 [PMID 22100608, 27153756]; all-trans-retinoic acid [PMID 8018908, 20857298]; alpha-pinene [PMID 32699268].
PTHLH is affected by arsenite(3-) [PMID 23974009]; benzo[a]pyrene [PMID 21569818, 27901495, 32234424]; betulinic acid [PMID 24463094]; bis(2-ethylhexyl) phthalate [PMID 31163220]; bortezomib [PMID 18089816]; butan-1-ol [PMID 29432896]; butane-2,3-dione [PMID 30710127]; calcitriol [PMID 16002434, 16243370, 21664243]; calcium carbonate [PMID 16006300]; ceruletide [PMID 22280800, 25035110]; chloropicrin [PMID 26352163, 28476498]; cisplatin [PMID 27392435]; crocidolite asbestos [PMID 18687144]; curcumin [PMID 15129424]; cyclosporin A [PMID 25562108, 27989131]; dexamethasone [PMID 16278781, 27608943]; ethanol [PMID 29432896]; leflunomide [PMID 28988120]; methotrexate [PMID 24449571]; methylisothiazolinone [PMID 31629900]; methylmercury chloride [PMID 28001369]; ozone [PMID 32699268, 32845096]; paracetamol [PMID 29067470]; pentane-2,3-dione [PMID 30710127]; potassium chromate [PMID 22714537].
PTHLH is affected by progesterone [PMID 17404688, 18070364, 20864642]; quercetin [PMID 21632981]; tamoxifen [PMID 9790998, 14699072]; temozolomide [PMID 31758290]; testosterone [PMID 17676588]; trichostatin A [PMID 24935251]; valproic acid [PMID 24935251, 25979313, 28001369]; volatile organic compound [PMID 32699268]; zoledronic acid [PMID 16278781, 16475708, 24714768].
PTHLH is in a complex with RORA.